Pathway figure: Triplet sensitized reaction of 2‐pyrone 1, showing selectivity for a dimerization pathway, rather than the desired internal [2+2] rearrangement
Paper: Towards a Scalable Synthesis of 2‐Oxabicyclo[2.2.0]hex‐5‐en‐3‐one Using Flow Photochemistry. Jason D. Williams, et al. ChemPhotoChem. 2019 May;3(5):229-232. PMC6686974, SF2
